Regulated entity: POR
Type: protein
Organism: Homo sapiens
Identifier: P16435
Protein name: NADPH--cytochrome P450 reductase

Curated causal relations that act on it:
- SP1 (Transcription factor Sp1) increases the expression of POR by transcriptional regulation (indirect).
  Evidence (PMID 8660656; Rattus norvegicus, H4-II-E-C3 cell): Regulation of the NADPH-cytochrome P-450 oxidoreductase gene is controlled by both positive and negative regulatory elements, and, of the nine Sp1 consensus sites, the two proximal sites are sufficient to support basal transcription.